Axin-Csnk1e-Dvl1 complex
Organism: Mammalia
Source: CORUM 5.0

Subunits:
Axin1
Csnk1e
Dvl1